RHEA:58332: (E)-non-2-en-1-ol + NADP(+) = (E)-non-2-enal + NADPH + H(+)

Left side:
- (E)-non-2-en-1-ol: CHEBI:142604; formula C9H18O, charge 0; SMILES CCCCCC/C=C/CO
- NADP(+) [NADP(3−)]: CHEBI:58349; formula C21H25N7O17P3, charge -3; SMILES NC(=O)c1ccc[n+]([C@@H]2O[C@H](COP(=O)([O-])OP(=O)([O-])OC[C@H]3O[C@@H](n4cnc5c(N)ncnc54)[C@H](OP(=O)([O-])[O-])[C@@H]3O)[C@@H](O)[C@H]2O)c1
Right side:
- (E)-non-2-enal: CHEBI:142592; formula C9H16O, charge 0; SMILES CCCCCC/C=C/C=O
- NADPH [NADPH(4−)]: CHEBI:57783; formula C21H26N7O17P3, charge -4; SMILES NC(=O)C1=CN([C@@H]2O[C@H](COP(=O)([O-])OP(=O)([O-])OC[C@H]3O[C@@H](n4cnc5c(N)ncnc54)[C@H](OP(=O)([O-])[O-])[C@@H]3O)[C@@H](O)[C@H]2O)C=CC1
- H(+) [hydron]: CHEBI:15378; formula H, charge 1; SMILES [H+]
Reaction SMILES (left to right): CCCCCC/C=C/CO.NC(=O)C1=CC=C[N+]([C@@H]2O[C@H](COP(=O)([O-])OP(=O)([O-])OC[C@H]3O[C@@H](N4C=NC5=C4N=CN=C5N)[C@H](OP(=O)([O-])[O-])[C@@H]3O)[C@@H](O)[C@H]2O)=C1>>[H]C(=O)/C=C/CCCCCC.NC(=O)C1=CN([C@@H]2O[C@H](COP(=O)([O-])OP(=O)([O-])OC[C@H]3O[C@@H](N4C=NC5=C4N=CN=C5N)[C@H](OP(=O)([O-])[O-])[C@@H]3O)[C@@H](O)[C@H]2O)C=CC1.[H+]
Status: approved, chemically balanced.
Gene Ontology function: GO:0008106 alcohol dehydrogenase (NADP+) activity
Specific form of: a medium-chain primary fatty alcohol + NADP(+) = a medium-chain fatty aldehyde + NADPH + H(+) (RHEA:58364)

Enzymes curated in Swiss-Prot (7 proteins, 4 organisms):
- Arabidopsis thaliana (Mouse-ear cress): AKR4C9, NADPH-dependent aldo-keto reductase, chloroplastic (Q0PGJ6; physiological direction right-to-left; experimental; PMID:21169366); ChlADR1, NADPH-dependent aldehyde reductase 1, chloroplastic (Q9FZ42; physiological direction right-to-left; experimental; PMID:21169366)
- Homo sapiens (Human): AKR1B10, Aldo-keto reductase family 1 member B10 (O60218; physiological direction right-to-left; experimental; PMID:36966166); RDH12, Retinol dehydrogenase 12 (Q96NR8; experimental; PMID:15865448)
- Mus musculus (Mouse): Rdh12, Retinol dehydrogenase 12 (Q8BYK4; by similarity); Rdh11, Retinol dehydrogenase 11 (Q9QYF1; experimental; PMID:12807874)
- Bos taurus (Bovine): RDH12, Retinol dehydrogenase 12 (P59837; by similarity)

Literature: PMID:12807874
